RHEA:20225: caffeate O-methyltransferase

Enzyme classification: EC 2.1.1.68, caffeate O-methyltransferase
Equation: (E)-caffeate + S-adenosyl-L-methionine = (E)-ferulate + S-adenosyl-L-homocysteine + H(+)
Left side:
- (E)-caffeate [trans-caffeate]: CHEBI:57770; formula C9H7O4, charge -1; SMILES O=C([O-])/C=C/c1ccc(O)c(O)c1
- S-adenosyl-L-methionine [S-adenosyl-L-methionine zwitterion]: CHEBI:59789; formula C15H23N6O5S, charge 1; SMILES C[S+](CC[C@H]([NH3+])C(=O)[O-])C[C@H]1O[C@@H](n2cnc3c(N)ncnc32)[C@H](O)[C@@H]1O
Right side:
- (E)-ferulate [trans-ferulate]: CHEBI:29749; formula C10H9O4, charge -1; SMILES COc1cc(/C=C/C(=O)[O-])ccc1O
- S-adenosyl-L-homocysteine [S-adenosyl-L-homocysteine zwitterion]: CHEBI:57856; formula C14H20N6O5S, charge 0; SMILES Nc1ncnc2c1ncn2[C@@H]1O[C@H](CSCC[C@H]([NH3+])C(=O)[O-])[C@@H](O)[C@H]1O
- H(+) [hydron]: CHEBI:15378; formula H, charge 1; SMILES [H+]
Reaction SMILES (left to right): O=C([O-])/C=C/C1=CC(O)=C(O)C=C1.C[S+](CC[C@H]([NH3+])C(=O)[O-])C[C@H]1O[C@@H](N2C=NC3=C2N=CN=C3N)[C@H](O)[C@@H]1O>>COC1=C(O)C=CC(/C=C/C(=O)[O-])=C1.NC1=NC=NC2=C1N=CN2[C@@H]1O[C@H](CSCC[C@H]([NH3+])C(=O)[O-])[C@@H](O)[C@H]1O.[H+]
Status: approved, chemically balanced.
Gene Ontology function: GO:0047763 caffeate O-methyltransferase activity
Cross-references: MetaCyc RXN-1104; KEGG R03366

Enzymes curated in Swiss-Prot (24 proteins, 20 organisms):
- Ammi majus (Bishop's weed): COMT, Caffeic acid 3-O-methyltransferase (Q6T1F5; physiological direction left-to-right; experimental; PMID:15009205)
- Arabidopsis thaliana (Mouse-ear cress): OMT1, Flavone 3'-O-methyltransferase 1 (Q9FK25; experimental; PMID:12777055)
- Chrysosplenium americanum (American golden saxifrage): OMT1, Flavone 3'-O-methyltransferase OMT1 (P59049; physiological direction left-to-right; experimental; PMID:9514654); OMT2, Flavone 3'-O-methyltransferase OMT2 (Q42653; physiological direction left-to-right; experimental; PMID:9514654)
- Medicago sativa (Alfalfa): Caffeic acid 3-O-methyltransferase (P28002; physiological direction left-to-right; experimental; PMID:1898010)
- Oryza sativa subsp. japonica (Rice): COMT, Flavone 3'-O-methyltransferase 1 (Q6ZD89; experimental; PMID:21210840)
- Capsicum annuum (Capsicum pepper): COMT, Caffeic acid 3-O-methyltransferase (Q9FQY8)
- Capsicum chinense (Scotch bonnet) (Bonnet pepper): COMT, Caffeic acid 3-O-methyltransferase (O81646)
- Catharanthus roseus (Madagascar periwinkle) (Vinca rosea): COMT1, Caffeic acid 3-O-methyltransferase (Q8W013)
- Clarkia breweri (Fairy fans) (Eucharidium breweri): COMT, Caffeic acid 3-O-methyltransferase (O23760)
- Coffea canephora (Robusta coffee): COMT, Caffeic acid 3-O-methyltransferase (Q8LL87; physiological direction left-to-right; by similarity)
- Eucalyptus globulus (Tasmanian blue gum): COMT1, Caffeic acid 3-O-methyltransferase (Q9SWC2)
- Eucalyptus gunnii (Cider gum): OMT, Caffeic acid 3-O-methyltransferase (P46484)
- Ocimum basilicum (Sweet basil): COMT2, Caffeic acid 3-O-methyltransferase 2 (Q9XGV9); COMT1, Caffeic acid 3-O-methyltransferase 1 (Q9XGW0)
- Populus kitakamiensis (Aspen) (Populus sieboldii x Populus grandidentata): HOMT1, Caffeic acid 3-O-methyltransferase 1 (Q43046); HOMT3, Caffeic acid 3-O-methyltransferase 3 (Q43047)
- Populus tremuloides (Quaking aspen): OMT1, Caffeic acid 3-O-methyltransferase 1 (Q00763); OMT2, Caffeic acid 3-O-methyltransferase 2 (Q41086)
- Prunus dulcis (Almond) (Amygdalus dulcis): COMT1, Caffeic acid 3-O-methyltransferase (Q43609)
- Rosa chinensis (China rose): COMT1, Caffeic acid 3-O-methyltransferase (Q8GU25)
- Saccharum officinarum (Sugarcane): COMT, Caffeic acid 3-O-methyltransferase (O82054)
- Zea mays (Maize): COMT, Caffeic acid 3-O-methyltransferase (Q06509; by similarity)
- Zinnia elegans (Garden zinnia) (Zinnia violacea): Caffeic acid 3-O-methyltransferase (Q43239)

Literature: PMID:12777055, PMID:9514654, PMID:15009205
